PGLYRP1 (peptidoglycan recognition protein 1)
Signalling relations curated in SPIKE. Organism: Homo sapiens.

- Interacts with: YWHAZ [PMID 15161933]